Social rank on blood cell gene expression and regulation vary by species and treatment according to two new studies in PNAS (, )
Molecular origins and outcomes of status and stress in primates. Caitlin N. Friesen, et al. Proc Natl Acad Sci U S A. 2019 Jan 22;116(4):1081-1083. PMC6347688, Fig. 1

Effects of social rank on blood cell gene expression and regulation vary by species and treatment according to two new studies in PNAS (, ). (A) The Toll-like receptor 4 (TLR4) is activated by bacterial LPS, which induces a MyD88-dependent proinflammatory pathway and a Toll/IL-1 receptor domain-containing adaptor-inducing IFN-β (TRIF)-dependent antiviral pathway. Also shown is the GC hormone-induced GC receptor (GR) pathway to highlight interactions across LPS and GC treatment. Social rank-mediated effects on gene expression in response to LPS are represented for female macaques and male baboons, while rank-mediated effects on chromatin accessibility are represented for female macaques. (B) Overview of the relative scale of rank-mediated differences in gene expression and chromatin accessibility in female macaques in response to LPS and GC (Dex) treatment. IRF, interferon regulatory factor.

Possible Homo sapiens genes, matched automatically to the figure's text: GC, MYD88, IRF3, IRF7, TLR4
